A logical model


Species
- Stress_Signals: levels 0-1. Stress_Signals is an input node marked with an auto-regulation.
- ATM: levels 0-1
- AMPK: levels 0-1
- AKT: levels 0-1
- Mdm2: levels 0-1
- p53: levels 0-1
- RB: levels 0-1
- E2F1: levels 0-1
- miR_16: levels 0-1
- DLX6_AS1: levels 0-1
- CDK46_CycD: levels 0-1
- CDK2_CycE: levels 0-1
- Cdc25A: levels 0-1
- BMI1: levels 0-1
- mTORC2: levels 0-1
- mTORC1: levels 0-1
- BCL2: levels 0-1
- PUMA: levels 0-1
- BAX: levels 0-1
- Caspase3: levels 0-1
- DRAM1: levels 0-1
- ULK1: levels 0-1
- PROLIFERATION: levels 0-1
- AUTOPHAGY: levels 0-1
- APOPTOSIS: levels 0-1

Logical rules
- Stress_Signals: level 1 if active inputs are exactly {Stress_Signals}; otherwise 0
   inputs: Stress_Signals (activates)
- ATM: level 1 if active inputs are exactly {Stress_Signals}; level 1 if active inputs are exactly {Stress_Signals, E2F1}; level 1 if active inputs are exactly {Stress_Signals, E2F1, BMI1}; otherwise 0
   inputs: Stress_Signals (activates), E2F1 (activates), BMI1 (inhibits)
- AMPK: level 1 if active inputs are exactly {ATM}; level 1 if active inputs are exactly {Stress_Signals}; level 1 if active inputs are exactly {Stress_Signals, ATM}; otherwise 0
   inputs: Stress_Signals (activates), ATM (activates), ULK1 (inhibits)
- AKT: level 1 if active inputs are exactly {}; level 1 if active inputs are exactly {mTORC2}; level 1 if active inputs are exactly {BMI1}; level 1 if active inputs are exactly {BMI1, mTORC2}; level 1 if active inputs are exactly {Stress_Signals, mTORC2}; level 1 if active inputs are exactly {Stress_Signals, BMI1}; level 1 if active inputs are exactly {Stress_Signals, BMI1, mTORC2}; otherwise 0
   inputs: Stress_Signals (inhibits), BMI1 (activates), mTORC2 (activates)
- Mdm2: level 1 if active inputs are exactly {}; level 1 if active inputs are exactly {p53}; level 1 if active inputs are exactly {AKT}; level 1 if active inputs are exactly {AKT, p53}; level 1 if active inputs are exactly {ATM, AKT, p53}; otherwise 0
   inputs: ATM (inhibits), AKT (activates), p53 (activates)
- p53: level 1 if active inputs are exactly {ATM}; level 1 if active inputs are exactly {ATM, AMPK}; level 1 if active inputs are exactly {ATM, AMPK, Mdm2}; otherwise 0
   inputs: ATM (activates), AMPK (activates), Mdm2 (inhibits)
- RB: level 1 if active inputs are exactly {}; otherwise 0
   inputs: CDK46_CycD (inhibits), CDK2_CycE (inhibits)
- E2F1: level 1 if active inputs are exactly {}; level 1 if active inputs are exactly {Cdc25A}; level 1 if active inputs are exactly {ATM}; level 1 if active inputs are exactly {ATM, Cdc25A}; level 1 if active inputs are exactly {ATM, RB, Cdc25A}; otherwise 0
   inputs: ATM (activates), RB (inhibits), Cdc25A (activates)
- miR_16: level 1 if active inputs are exactly {ATM}; otherwise 0
   inputs: ATM (activates), DLX6_AS1 (inhibits)
- DLX6_AS1: level 1 if active inputs are exactly {E2F1}; otherwise 0
   inputs: E2F1 (activates)
- CDK46_CycD: level 1 if active inputs are exactly {Cdc25A}; otherwise 0
   inputs: miR_16 (inhibits), Cdc25A (activates)
- CDK2_CycE: level 1 if active inputs are exactly {E2F1, Cdc25A}; otherwise 0
   inputs: E2F1 (activates), miR_16 (inhibits), Cdc25A (activates)
- Cdc25A: level 1 if active inputs are exactly {}; otherwise 0
   inputs: ATM (inhibits), miR_16 (inhibits)
- BMI1: level 1 if active inputs are exactly {}; level 1 if active inputs are exactly {E2F1}; level 1 if active inputs are exactly {E2F1, miR_16}; otherwise 0
   inputs: E2F1 (activates), miR_16 (inhibits)
- mTORC2: level 1 if active inputs are exactly {}; level 1 if active inputs are exactly {DRAM1}; level 1 if active inputs are exactly {mTORC1}; level 1 if active inputs are exactly {mTORC1, DRAM1}; level 1 if active inputs are exactly {miR_16}; level 1 if active inputs are exactly {AKT}; level 1 if active inputs are exactly {AKT, DRAM1}; level 1 if active inputs are exactly {AKT, mTORC1}; level 1 if active inputs are exactly {AKT, mTORC1, DRAM1}; level 1 if active inputs are exactly {AKT, miR_16}; level 1 if active inputs are exactly {AKT, miR_16, DRAM1}; level 1 if active inputs are exactly {AKT, miR_16, mTORC1}; level 1 if active inputs are exactly {AKT, miR_16, mTORC1, DRAM1}; level 1 if active inputs are exactly {AMPK}; level 1 if active inputs are exactly {AMPK, DRAM1}; level 1 if active inputs are exactly {AMPK, mTORC1}; level 1 if active inputs are exactly {AMPK, mTORC1, DRAM1}; level 1 if active inputs are exactly {AMPK, AKT}; level 1 if active inputs are exactly {AMPK, AKT, DRAM1}; level 1 if active inputs are exactly {AMPK, AKT, mTORC1}; level 1 if active inputs are exactly {AMPK, AKT, mTORC1, DRAM1}; level 1 if active inputs are exactly {AMPK, AKT, miR_16}; level 1 if active inputs are exactly {AMPK, AKT, miR_16, DRAM1}; level 1 if active inputs are exactly {AMPK, AKT, miR_16, mTORC1}; level 1 if active inputs are exactly {AMPK, AKT, miR_16, mTORC1, DRAM1}; otherwise 0
   inputs: AMPK (inhibits), AKT (activates), miR_16 (inhibits), mTORC1 (inhibits), DRAM1 (inhibits)
- mTORC1: level 1 if active inputs are exactly {}; level 1 if active inputs are exactly {ULK1}; level 1 if active inputs are exactly {DRAM1}; level 1 if active inputs are exactly {DRAM1, ULK1}; level 1 if active inputs are exactly {miR_16}; level 1 if active inputs are exactly {miR_16, ULK1}; level 1 if active inputs are exactly {miR_16, DRAM1}; level 1 if active inputs are exactly {AKT}; level 1 if active inputs are exactly {AKT, ULK1}; level 1 if active inputs are exactly {AKT, DRAM1}; level 1 if active inputs are exactly {AKT, DRAM1, ULK1}; level 1 if active inputs are exactly {AKT, miR_16}; level 1 if active inputs are exactly {AKT, miR_16, ULK1}; level 1 if active inputs are exactly {AKT, miR_16, DRAM1}; level 1 if active inputs are exactly {AKT, miR_16, DRAM1, ULK1}; level 1 if active inputs are exactly {AMPK, AKT}; level 1 if active inputs are exactly {AMPK, AKT, ULK1}; level 1 if active inputs are exactly {AMPK, AKT, DRAM1}; level 1 if active inputs are exactly {AMPK, AKT, DRAM1, ULK1}; level 1 if active inputs are exactly {AMPK, AKT, miR_16}; level 1 if active inputs are exactly {AMPK, AKT, miR_16, ULK1}; level 1 if active inputs are exactly {AMPK, AKT, miR_16, DRAM1}; level 1 if active inputs are exactly {AMPK, AKT, miR_16, DRAM1, ULK1}; otherwise 0
   inputs: AMPK (inhibits), AKT (activates), miR_16 (inhibits), DRAM1 (inhibits), ULK1 (inhibits)
- BCL2: level 1 if active inputs are exactly {}; otherwise 0
   inputs: miR_16 (inhibits), PUMA (inhibits), DRAM1 (inhibits)
- PUMA: level 1 if active inputs are exactly {p53}; otherwise 0
   inputs: p53 (activates)
- BAX: level 1 if active inputs are exactly {DRAM1}; otherwise 0
   inputs: BCL2 (inhibits), DRAM1 (activates)
- Caspase3: level 1 if active inputs are exactly {BAX}; otherwise 0
   inputs: BCL2 (inhibits), BAX (activates)
- DRAM1: level 1 if active inputs are exactly {p53}; otherwise 0
   inputs: p53 (activates)
- ULK1: level 1 if active inputs are exactly {DRAM1}; level 1 if active inputs are exactly {AMPK}; level 1 if active inputs are exactly {AMPK, DRAM1}; otherwise 0
   inputs: AMPK (activates), mTORC2 (inhibits), mTORC1 (inhibits), DRAM1 (activates)
- PROLIFERATION: level 1 if active inputs are exactly {CDK46_CycD}; otherwise 0
   inputs: CDK46_CycD (activates)
- AUTOPHAGY: level 1 if active inputs are exactly {ULK1}; otherwise 0
   inputs: ULK1 (activates)
- APOPTOSIS: level 1 if active inputs are exactly {DRAM1}; level 1 if active inputs are exactly {Caspase3}; level 1 if active inputs are exactly {Caspase3, DRAM1}; otherwise 0
   inputs: Caspase3 (activates), DRAM1 (activates), ULK1 (inhibits)

This is defaultID (GINsim logical model, repository GuptaShan/Boolean-model-of-Cell-Death).